Lyst: innate immunity interactions
Curated in InnateDB. Organism: Mus musculus.

- Lyst interacts with Tal1 (physical association; Lyst dna). chromatin immunoprecipitation assay, hematopoietic progenitor cell, hematopoietic cell line, PMID 19346495